A KEGG ortholog group

## Pathways
- MicroRNAs in cancer (map05206)

## Functional classification
- KEGG Orthology (KO) > Brite Hierarchies > RNA family > Non-coding RNAs
- Non-coding RNAs > Small non-coding RNA > Micro RNA

This ortholog is microRNA 194.
KEGG ortholog K17371
Symbol: MIR194

## Genes in model organisms
- Homo sapiens (human): MIR194-1, MIR194-2
- Mus musculus (house mouse): Mir194-1, Mir194-2
- Rattus norvegicus (rat): Mir194-1, Mir194-2
- Danio rerio (zebrafish): mir194a, mir194b

## References
- Meng Z et al. miR-194 is a marker of hepatic epithelial cells and suppresses metastasis of liver cancer cells in mice. Hepatology 52:2148-57 (2010) doi:10.1002/hep.23915
